Compound: N-Benzyloxycarbonylglycine
KEGG compound C03710
Also called: N-CBZ-glycine

Properties
Formula: C10H11NO4
Exact mass: 209.0688
Mol weight: 209.20

Reactions
N-Benzyloxycarbonylglycine + H2O <=> Benzyl alcohol + CO2 + Glycine (R02551, EC 3.5.1.58)

Cross-references
CAS: 1138-80-3
PubChem: 6478
ChEBI: 16532
J-GLOBAL: J80.195J
